Text mining of the figure suggests these Homo sapiens genes: GRB2, ATR, ATM, SRC, MDM2, BAX, BAD, HBEGF

Caption: Some of the potential downstream molecules activated by the Raf/MEK/ERK, PI3K/Akt and p53 and their effects on the induction of apoptosis are illustrated. The effects of Raf/MEK/ERK and PI3K/Akt on phosphorylation of apoptotic regulatory molecules which exert their effects on mitochondrial membrane potential and the prevention of apoptosis are indicated. Phosphorylation of these molecules by Raf/MEK/ERK and PI3K/Akt is associated with prevention of the caspase cascade and the induction of apoptosis. Activation of p53 by genotoxic stresses can result in the activation of PUMA and NOXA which can have pro-apoptotic effects. Activation of p53 can also result in transcription of hbEGF which would be predicted to have growth stimulatory effects. Drug resistance can result from Raf/MEK/ERK and PI3K/Akt pathways disrupting the balance between induction and prevention of apoptosis.
Paper: ROLES OF THE RAF/MEK/ERK PATHWAY IN CELL GROWTH, MALIGNANT TRANSFORMATION AND DRUG RESISTANCE. James A. McCubrey, et al. Biochim Biophys Acta. ;1773(8):1263-1284. PMC2696318, Figure 4
Pathway figure: ROLES OF THE RAF/MEK/ERK PATHWAY IN CELL GROWTH, MALIGNANT TRANSFORMATION AND DRUG RESISTANCE
